Possible Homo sapiens genes, matched automatically to the figure's text: ABAT, GAD1, GAD2, GLUD1, UGDH, H6PD, CRYL1, ALDH5A1

Caption: Metabolic pathway of GABA production from the TCA cycle. TCA tricarboxylic acid cycle, GDH glutamate dehydrogenase, GAD glutamate decarboxylase, GABA γ-aminobutyric acid, GABA-AT γ-aminobutyric acid aminotransferase, SSADH succinic semialdehyde dehydrogenase
Paper: Recent advances in the biosynthesis and industrial biotechnology of Gamma-amino butyric acid. Ripon Baroi Milon, et al. Bioresour Bioprocess. 2024 Dec;11(1):32. PMC10992975, F2
Pathway figure: Recent advances in the biosynthesis and industrial biotechnology of Gamma-amino butyric acid
